Curated chemical-gene interactions, Comparative Toxicogenomics Database
Organism: Mus musculus

The compound affects the expression of mRNA:
- Adipoq, Nampt, Ppard, Retn (PMID 17418807)

The compound results in increased expression of mRNA:
- Elovl3 (PMID 17726147)
- Gys2 (PMID 17437057)
- Lifr (PMID 17321000)

The compound results in increased expression of protein:
- Gys2 (PMID 17437057)

The compound binds to protein:
- Ppard (PMID 17726147)

Interactions in context:
- the compound promotes the reaction [[Dexamethasone co-treated with INS protein co-treated with 1-Methyl-3-isobutylxanthine] results in increased expression of FABP4 mRNA] (PMID 15273253)
- [the compound co-treated with Oxygen deficiency] results in increased expression of UCP2 protein (PMID 21113404)
- the compound inhibits the reaction [Oxygen deficiency results in decreased expression of UCP2 mRNA] (PMID 21113404)

Effects on cell and tissue processes:
- the compound promotes the reaction [[Dexamethasone co-treated with INS protein co-treated with 1-Methyl-3-isobutylxanthine] results in increased positive regulation of fat cell differentiation], in 3T3-L1 Cells (PMID 15273253)
- the compound promotes the reaction [[Dexamethasone co-treated with INS protein co-treated with 1-Methyl-3-isobutylxanthine] results in increased positive regulation of lipid storage], in 3T3-L1 Cells (PMID 15273253)

Compound: 4-(3-(2-propyl-3-hydroxy-4-acetyl)phenoxy)propyloxyphenoxy acetic acid (MeSH C520164)
